MNXR173109: aldehyde:acceptor oxidoreductase

Reaction: AH2 (MNXM1102421) + Fatty acid (MNXM739622) = an aldehyde (MNXM277) + A (MNXM35) + H2O (WATER)
Not balanced or not checked.
EC numbers: 1.2.99.3 (Transferred entry: 1.2.5.2); 1.2.99.6 (carboxylate reductase); 1.2.99.7 (aldehyde dehydrogenase (FAD-independent))

The same reaction in each source database:
- ModelSEED rxn15054 (aldehyde:acceptor oxidoreductase; R00638): H2O + A + RCHO = AH2 + Fatty acid
